Participants:
- 17beta-hydroxyestr-4-en-3-one [nandrolone]: CHEBI:7466; formula C18H26O2, charge 0; SMILES C[C@]12CC[C@H]3[C@@H](CCC4=CC(=O)CC[C@@H]43)[C@@H]1CC[C@@H]2O
- NADPH [NADPH(4−)]: CHEBI:57783; formula C21H26N7O17P3, charge -4; SMILES NC(=O)C1=CN([C@@H]2O[C@H](COP(=O)([O-])OP(=O)([O-])OC[C@H]3O[C@@H](n4cnc5c(N)ncnc54)[C@H](OP(=O)([O-])[O-])[C@@H]3O)[C@@H](O)[C@H]2O)C=CC1
- H(+) [hydron]: CHEBI:15378; formula H, charge 1; SMILES [H+]
- 17beta-hydroxy-5beta-estran-3-one [17β-hydroxy-5β-estran-3-one]: CHEBI:87333; formula C18H28O2, charge 0; SMILES C[C@]12CC[C@H]3[C@@H](CC[C@@H]4CC(=O)CC[C@@H]43)[C@@H]1CC[C@@H]2O
- NADP(+) [NADP(3−)]: CHEBI:58349; formula C21H25N7O17P3, charge -3; SMILES NC(=O)c1ccc[n+]([C@@H]2O[C@H](COP(=O)([O-])OP(=O)([O-])OC[C@H]3O[C@@H](n4cnc5c(N)ncnc54)[C@H](OP(=O)([O-])[O-])[C@@H]3O)[C@@H](O)[C@H]2O)c1
Reaction SMILES (left to right): [H][C@@]12CCC3=CC(=O)CC[C@]3([H])[C@@]1([H])CC[C@]1(C)[C@@H](O)CC[C@@]21[H].NC(=O)C1=CN([C@@H]2O[C@H](COP(=O)([O-])OP(=O)([O-])OC[C@H]3O[C@@H](N4C=NC5=C4N=CN=C5N)[C@H](OP(=O)([O-])[O-])[C@@H]3O)[C@@H](O)[C@H]2O)C=CC1.[H+]>>[H][C@]12CC[C@]3([H])[C@]([H])(CC[C@]4(C)[C@@H](O)CC[C@@]34[H])[C@@]1([H])CCC(=O)C2.NC(=O)C1=CC=C[N+]([C@@H]2O[C@H](COP(=O)([O-])OP(=O)([O-])OC[C@H]3O[C@@H](N4C=NC5=C4N=CN=C5N)[C@H](OP(=O)([O-])[O-])[C@@H]3O)[C@@H](O)[C@H]2O)=C1
Status: approved, chemically balanced.

Enzymes curated in Swiss-Prot (4 proteins, 4 organisms):
- Homo sapiens (Human): AKR1D1, Aldo-keto reductase family 1 member D1 (P51857; physiological direction left-to-right; experimental; PMID:21255593)
- Mus musculus (Mouse): Akr1d1, Aldo-keto reductase family 1 member D1 (Q8VCX1; physiological direction left-to-right; by similarity)
- Oryctolagus cuniculus (Rabbit): AKR1D1, Aldo-keto reductase family 1 member D1 (Q9TV64; physiological direction left-to-right; by similarity)
- Rattus norvegicus (Rat): Akr1d1, Aldo-keto reductase family 1 member D1 (P31210; physiological direction left-to-right; by similarity)

Literature: PMID:21255593

These participants make up RHEA:47080: 17beta-hydroxyestr-4-en-3-one + NADPH + H(+) = 17beta-hydroxy-5beta-estran-3-one + NADP(+)
Gene Ontology function: GO:0047787 Delta4-3-oxosteroid 5beta-reductase activity
Specific form of: a 3-oxo-5beta-steroid + NADP(+) = a 3-oxo-Delta(4)-steroid + NADPH + H(+) (RHEA:54412)
